Reaction: NADH (MNXM10) + 2 H(+) (MNXM1) + (5Z,7E,9E,14Z,17Z)-icosapentaenoate (MNXM4185) = Palustradienal (MNXM7620) + NAD(+) (MNXM8) + H2O (WATER)
Mass and charge balanced.
Compounds:
- NADH (MNXM10; chebi:57945), C21H27N7O14P2, charge -2, SMILES NC(=O)C1=CN([C@@H]2O[C@H](COP(=O)([O-])OP(=O)([O-])OC[C@H]3O[C@@H](N4C=NC5=C4N=CN=C5N)[C@H](O)[C@@H]3O)[C@@H](O)[C@H]2O)C=CC1
- H(+) (MNXM1; mnx:PROTON), H, charge 1, SMILES [H+]
- (5Z,7E,9E,14Z,17Z)-icosapentaenoate (MNXM4185; chebi:60025), C20H29O2, charge -1, SMILES CC/C=C\C/C=C\CCC/C=C/C=C/C=C\CCCC(=O)[O-]
- Palustradienal (MNXM7620; chebi:81595), C20H30O, charge 0, SMILES CC(C)C1=CC2=C(CC1)[C@@]1(C)CCC[C@@](C)(C=O)[C@@H]1CC2
- NAD(+) (MNXM8; chebi:57540), C21H26N7O14P2, charge -1, SMILES NC(=O)C1=CC=C[N+]([C@@H]2O[C@H](COP(=O)([O-])OP(=O)([O-])OC[C@H]3O[C@@H](N4C=NC5=C4N=CN=C5N)[C@H](O)[C@@H]3O)[C@@H](O)[C@H]2O)=C1
- H2O (WATER; mnx:WATER), H2O, charge 0, SMILES [H]O[H]

The same reaction in each source database:
- ModelSEED: H2O + NAD + Palustradienal = NADH + 2 H+ + (5Z,7E,9E,14Z,17Z)-Eicosapentaenoate

Names: aldehyde dehydrogenase [NAD(P)+]; ALDEHYDE-DEHYDROGENASE-NADORNOP+-RXN.c.metaexp.5Z7E9E14Z17Z-EICOSAPENTAENOATE_CPD-8716_NAD_NADH; ALDH; aldehyde:NAD(P)+ oxidoreductase; aldehyde dehydrogenase [NAD(P)(+)]
EC numbers: 1.2.1.5 (aldehyde dehydrogenase [NAD(P)(+)])
Source identifiers: ModelSEED rxn36342
MetaNetX MNXR181661
